Integrated text mining and PPI for the combined effects of Hst and VCR on cancer-related signaling pathways
The use of integrated text mining and protein-protein interaction approach to evaluate the effects of combined chemotherapeutic and chemopreventive agents in cancer therapy. Mohammad Rasoul Samandari Bahraseman, et al. PLoS One. 2022;17(11):e0276458. PMC9651583, F4

The graph was obtained from pathway studio software, and the highlighted colors were added based on PPI analysis. Green highlight: Hub genes of Group 1. Blue highlight: Hub genes of Group 2.

Automatic matches of the figure's words to Homo sapiens gene names (unchecked): TNF, XIAP, MYC, JUN, PTGS2, IL6, FOS, TP53, CASP8, CASP3, VEGFA, MTOR, BCL2, PTEN, INS, TGFB1, MAPK8, CASP9, MAK
